Relations of Homo sapiens estriol in Recon X, through Pathway Commons
The pairs below are inferred automatically from reactions and complexes. Any citations are for those, not for the pair itself.

estriol is used to produce UDP(3-) [PMID 8333863, 9295054, 11300766, 15117964]; estriol 16-O-(beta-D-glucuronide) [PMID 8333863, 9295054, 11300766, 15117964].
estriol reacts with UDP-alpha-D-glucuronate(3-) [PMID 8333863, 9295054, 11300766, 15117964].